Possible Homo sapiens genes, matched automatically to the figure's text: EGFR, CCND1, CDK6, CDK4, ESR1

Caption: Estrogen receptor signaling pathways: genomic or NISS pathways and the non-genomic or MISS pathway. AKT, protein kinase B; CoA, co-activator; CoR, co-activator receptor; CDK4/6, cyclin-dependent kinase 4/6; ER, estrogen receptor; ERE, estrogen responsive element; FGFR, fibroblast growth factor receptor; HER2, epidermal growth factor receptor 2; IGF1, insulin growth factor 1; MISS, membrane-initiated steroid signaling; mTORi, mammalian target of rapamycin inhibitors; MAPK, mitogen-activated protein kinase; NISS, nuclear-initiated steroid signaling; PI3Ki, phosphoinositide 3-kinase inhibitor; TFs, transcription factors
Paper: The race to develop oral SERDs and other novel estrogen receptor inhibitors: recent clinical trial results and impact on treatment options. Yating Wang, et al. Cancer Metastasis Rev. 2022 Oct 14 ;41(4):975-990. PMC9560885, F2
Pathway figure: Race to develop oral SERDs and other novel estrogen receptor inhibitors: recent clinical trial results and impact on treatment options
